RHBG (Homo sapiens): relations recorded in HumanCyc
Pathway Commons derived these pairs by rule from the database's reactions. Any PMIDs belong to those reactions, and may not test the pair.

RHBG catalyses a step that precedes the step catalysed by CPS1 [PMID 6249820, 7248316]; GLUL [PMID 1417776, 8551033, 8595899, 9359847, 10444453, 10852913 and 7 more]; GMPR; GMPR2; GNPDA1; GNPDA2.
RHBG controls transport of the chemical ammonium [PMID 1417776, 8595899, 10444453, 10852913, 11024028, 11062476 and 3 more].